Possible Homo sapiens genes, matched automatically to the figure's text: CHUK, DAO, MAPT, NGF, BDNF, PRKCA, BRAF, EGF, EGFR, SRF, RRAS2, MOS, MYC, DUSP10, MECOM, NFATC3, JUN, CASP3, MAX, MAEA, ECSIT, ILK, PRKACA, LEP, SOS1, FOS, NF1, FLNA, CRK, DUSP14, FAS, TGFBR1, CD14, NLK

Caption: Perturbation of the MAPK signaling pathway at 9 h after MPP+ treatment. (A) Perturbed (upregulated/downregulated) genes in the MAPK signaling pathway. (B) Propagation of perturbation in the MAPK signaling pathway and total perturbation of each gene. The red arrows represent propagation of perturbation via the signaling cascade.
Paper: Neurotoxin-Induced Pathway Perturbation in Human Neuroblastoma SH-EP Cells. Jin Hwan Do. Mol Cells. 2014 Sep 30;37(9):672-684. PMC4179136, Fig. 4
Pathway figure: Perturbation of the MAPK signaling pathway at 9 h after MPP+ treatment
